A pathway in Saccharomyces cerevisiae.

How the pathway is wired (the order is not curated; it follows the arrows of the diagram):
1. Glucose is converted to Glucose 6-phosphate
2. Glucose 6-phosphate is converted to Phosphoenolpyruvate (catalysed by TDH3; dashed line)
3. Glucose 6-phosphate is converted to Erythose-4-phosphate (catalysed by ZWF1; dashed line)
4. Phosphoenolpyruvate is converted to 3-Deoxy-D-arabino- heptulosonic acid 7-phosphate (catalysed by ARO4)
5. 3-Deoxy-D-arabino- heptulosonic acid 7-phosphate is converted to Shikimate (catalysed by ARO1; dashed line)
6. Shikimate is converted to Chorismate (dashed line)
7. Chorismate is converted to Prephenate (catalysed by ARO7)
8. Prephenate is converted to phenylpyruvate (catalysed by PHA2)
9. phenylpyruvate <=> phenylalanine (catalysed by ARO8)
10. phenylpyruvate is converted to Phenylacetaldehyde (catalysed by ARO10)
11. Phenylacetaldehyde is converted to 2-phenylethanol (catalysed by ADH2)
12. Erythose-4-phosphate is converted to 3-Deoxy-D-arabino- heptulosonic acid 7-phosphate (catalysed by ARO3)

Members (11): ARO9, ARO4, TDH3, ARO3, ARO10, ZWF1, ARO7, ARO1, PHA2, ADH2, ARO8

Compounds: phenylalanine (CHEBI:58095), Shikimate (CHEBI:16119), Chorismate (CHEBI:29748), Prephenate (HMDB12283), Phosphoenolpyruvate (CHEBI:58702), phenylpyruvate, Phenylacetaldehyde (HMDB06236), Glucose (CHEBI:4167), Erythose-4-phosphate (CHEBI:48153), 3-Deoxy-D-arabino- heptulosonic acid 7-phosphate (CHEBI:18150), 2-phenylethanol (CHEBI:49000), Glucose 6-phosphate (HMDB01401)

This is the pathway: 2-phenylethanol biosynthesis
Saccharomyces cerevisiae pathway, WikiPathways WP5587

Metabolic pathway of 2-Phenylethanol production in microorganisms.
Wild-type Saccharomyces cerevisiae is capable of producing 2-PE through both the shikimate and Ehrlich metabolic routes.
This was created with reference to the following figure:
figure 2

Linked pathways: Ehrlich pathway; Shikimate pathway
References:
- Zhang C et al. (2025) Screening of High-Yield 2-Phenylethanol Producing Strain from Wild-Type Saccharomyces cerevisiae and Optimizationof Fermentation Parameters. Foods. PMID 40724265